Reaction: 2 Benzaldehyde <-> (R)-Benzoin (SABIO-RK)

Pseudomonas fluorescens: benzoin aldolase (EC 4.1.2.38), bznB (P51853). Source: Progress Curve Analysis Within BioCatNet: Comparing Kinetic Models for Enzyme-Catalyzed Self-Ligation (PMID 29999245).
  Benzaldehyde => (R)-Benzoin; cofactor Thiamine diphosphate, Mg2+; rate law Michaelis-Menten; pH 8.5, 30 °C; Km(Benzaldehyde) 0.055 M, concentration(Thiamine diphosphate) 0.0005 M, concentration(Mg2+) 0.0025 M, kcat 83.33 s^-1
  Benzaldehyde => (R)-Benzoin; cofactor Mg2+, Thiamine diphosphate; rate law Ordered Bi Uni; pH 8.5, 30 °C; Km(Benzaldehyde) 0.022 M, rate const. 50 s^-1, rate const. 0.06 s^-1, Km(Benzaldehyde) 0.022 M, concentration(Mg2+) 0.0025 M, rate const. 2.333e+04 M^-1 s^-1, Keq 3e+06 M^-1, concentration(Thiamine diphosphate) 0.0005 M, rate const. 2250 M^-1 s^-1, kcat 50 s^-1
  Benzaldehyde => (R)-Benzoin; cofactor Mg2+, Thiamine diphosphate; rate law Ordered Bi Uni; pH 8.5, 30 °C; kcat 51.67 s^-1, rate const. 2233 M^-1 s^-1, Km(Benzaldehyde) 0.023 M, rate const. 0.03667 s^-1, concentration(Thiamine diphosphate) 0.0005 M, rate const. 2.333e+04 M^-1 s^-1, Km(Benzaldehyde) 0.023 M, Keq 8.6e+06 M^-1, concentration(Mg2+) 0.0025 M, rate const. 51.67 s^-1
  Benzaldehyde => (R)-Benzoin; cofactor Thiamine diphosphate, Mg2+; rate law Ordered Bi Uni with substrate inhibition; pH 8.5, 30 °C; rate const. 2633 M^-1 s^-1, rate const. 4083 M^-1 s^-1, rate const. 81.67 s^-1, rate const. 51.67 s^-1, Km(Benzaldehyde) 0.032 M, Km(Benzaldehyde) 0.02 M, concentration(Thiamine diphosphate) 0.0005 M, Keq 200 M^-1, concentration(Mg2+) 0.0025 M, kcat 81.67 s^-1, kinact 0.01233 M^-1 s^-1